MNXR200823: reaction in the MetaNetX namespace

Reaction: decanoyl-[ACP] + AH2 + 4 malonyl-CoA + S-adenosyl-L-methionine = holo-[ACP] + S-adenosyl-L-homocysteine + 2,4-dihydroxy-3-methyl-6-(2-oxoundecyl)benzaldehyde + 4 CO2 + A + 4 CoA + H2O
Not balanced or not checked.
Compounds:
- decanoyl-[ACP] (MNXM1091251; rheaG:9640)
- AH2 (MNXM1105763; chebi:17499), H4*, charge 0, SMILES [H][*]([H])([H])[H]
- malonyl-CoA (MNXM1106093; chebi:57384), C24H33N7O19P3S, charge -5, SMILES CC(C)(COP(=O)([O-])OP(=O)([O-])OC[C@H]1O[C@@H](N2C=NC3=C2N=CN=C3N)[C@H](O)[C@@H]1OP(=O)([O-])[O-])[C@@H](O)C(=O)NCCC(=O)NCCSC(=O)CC(=O)[O-]
- S-adenosyl-L-methionine (MNXM1363767; chebi:59789), C15H23N6O5S, charge 1, SMILES C[S+](CC[C@H]([NH3+])C(=O)[O-])C[C@H]1O[C@@H](N2C=NC3=C2N=CN=C3N)[C@H](O)[C@@H]1O
- holo-[ACP] (MNXM1091285; rheaG:9685)
- S-adenosyl-L-homocysteine (MNXM1102167; chebi:57856), C14H20N6O5S, charge 0, SMILES NC1=NC=NC2=C1N=CN2[C@@H]1O[C@H](CSCC[C@H]([NH3+])C(=O)[O-])[C@@H](O)[C@H]1O
- 2,4-dihydroxy-3-methyl-6-(2-oxoundecyl)benzaldehyde (MNXM1119277; chebi:155864), C19H28O4, charge 0, SMILES CCCCCCCCCC(=O)CC1=C(C=O)C(O)=C(C)C(O)=C1
- CO2 (MNXM13; chebi:16526), CO2, charge 0, SMILES O=C=O
- A (MNXM35; chebi:13193), H4*, charge 0, SMILES [H][*]([H])([H])[H]
- CoA (MNXM727276; chebi:57287), C21H32N7O16P3S, charge -4, SMILES CC(C)(COP(=O)([O-])OP(=O)([O-])OC[C@H]1O[C@@H](N2C=NC3=C2N=CN=C3N)[C@H](O)[C@@H]1OP(=O)([O-])[O-])[C@@H](O)C(=O)NCCC(=O)NCCS
- H2O (WATER; mnx:WATER), H2O, charge 0, SMILES [H]O[H]

The same reaction in each source database:
- Rhea 64528: decanoyl-[ACP] + 4 malonyl-CoA + AH2 + S-adenosyl-L-methionine + 3 H(+) = 2,4-dihydroxy-3-methyl-6-(2-oxoundecyl)benzaldehyde + holo-[ACP] + A + S-adenosyl-L-homocysteine + 4 CO2 + 4 CoA + H2O
